enediyne biosynthesis protein CalE9
KEGG ortholog K21174
Symbol: calE9

Pathways
- Biosynthesis of enediyne antibiotics (map01059)
- Metabolic pathways (map01100)
- Biosynthesis of secondary metabolites (map01110)

Modules
- 10-membered enediyne core biosynthesis, malonyl-CoA => 3-hydroxyhexadeca-4,6,8,10,12,14-hexaenoyl-ACP => 10-membered enediyne core (M00825)

Functional classification
- KEGG Orthology (KO) > Brite Hierarchies > Protein families: metabolism > Polyketide biosynthesis proteins
- Polyketide biosynthesis proteins > Polyketide tailoring proteins > Others

Cross-references
- COG: COG0520

References
- Ahlert J et al. The calicheamicin gene cluster and its iterative type I enediyne PKS. Science 297:1173-6 (2002) PMID:12183629
